A KEGG ortholog group

Functional classification
* KEGG Orthology (KO) > Not Included in Pathway or Brite > Unclassified: metabolism > Enzymes with EC numbers
* Enzymes > 1. Oxidoreductases > 1.1  Acting on the CH-OH group of donors > 1.1.1  With NAD+ or NADP+ as acceptor > 1.1.1.403  this ortholog

This ortholog is D-threitol dehydrogenase (NAD+).
KEGG ortholog K20900
Symbol: dthD
EC: 1.1.1.403

Cross-references
* COG: COG1028

References
* Huang H et al. A General Strategy for the Discovery of Metabolic Pathways: d-Threitol, l-Threitol, and Erythritol Utilization in Mycobacterium smegmatis. J Am Chem Soc 137:14570-3 (2015) doi:10.1021/jacs.5b08968
